Regulated entity: HBG2
Type: protein
Organism: Homo sapiens
Identifier: P69892
Protein name: Hemoglobin subunit gamma-2

Curated causal relations that act on it:
- CSF2 (Granulocyte-macrophage colony-stimulating factor) increases the expression of HBG2 by transcriptional regulation (indirect).
  Evidence (PMID 2479426; Homo sapiens, erythroblast; Regulation of expression): Granulocyte-macrophage colony-stimulating factor reactivates fetal hemoglobin synthesis in erythroblast clones from normal adults.
- CTDSPL2 (CTD small phosphatase-like protein 2) increases the expression of HBG2 by transcriptional regulation (indirect).
  Evidence (PMID 20932329; Homo sapiens, K-562 cell; Indirect:regulation of transcription): CTD small phosphatase like 2 (CTDSPL2) can increase ε- and γ-globin gene expression in K562 cells and CD34+ cells derived from umbilical cord blood.
- EIF2S1 (Eukaryotic translation initiation factor 2 subunit 1) increases the expression of HBG2 by transcriptional regulation (indirect).
  Evidence (PMID 24714526; Homo sapiens): Reduction of globin inclusions and induction of ATF4 and HbF by the HRI-eIF2αP signaling provide strong bases for targeting this pathway for novel pharmaceutical therapy of hemoglobinopathy.
- KLF11 (Krueppel-like factor 11) increases the expression of HBG2 by transcriptional regulation (indirect).
  Evidence (PMID 10207080; Homo sapiens, K-562 cell; Regulation): Transfection of K562 cells with FKLF cDNA enhanced the expression of the endogenous epsilon- and gamma-globin genes, suggesting an in vivo role of FKLF in fetal and embryonic globin gene expression.
- NFE2 (Transcription factor NF-E2 45 kDa subunit) increases the expression of HBG2 by transcriptional regulation (indirect).
  Evidence (PMID 16287851; Mus musculus, erythroleukemia cell; Regulation of expression): NF-E2 is a transcription activator for the regulation of a number of erythroid- and megakaryocytic lineage-specific genes. Here we present evidence that the large subunit of mammalian NF-E2, p45, is sumoylated in vivo in human erythroid K562 cells. we demonstrated by stable transfection assay that only the wild-type p45, but not its mutant form p45 (K368R), could efficiently rescue β-globin gene expression in the p45-null, erythroid cell line CB3. These data together point to a model of mammalian β-like globin gene activation by sumoylated p45/NF-E2 in erythroid cells.
- BCL11A (BCL11 transcription factor A) represses the expression of HBG2 by transcriptional regulation.
  Evidence (PMID 29606353; Homo sapiens, culture condition:CD34+ cell): Our findings reveal that direct γ-globin gene promoter repression by BCL11A underlies hemoglobin switching.
  Evidence (PMID 20712774; Homo sapiens; Regulation): BCL11A maintains silencing of gamma-globin expression in adult erythroid cells and functions as a direct transcriptional regulator of the fetal to adult hemoglobin switch in humans. we found that BCL11A plays a central role in the evolutionarily divergent globin gene switches of mammals. As a factor critical for gamma-globin gene silencing, BCL11A should be considered as a therapeutic target to increase HbF in a directed manner in beta-thalassemia patients.
  Evidence (PMID 20395365; Homo sapiens, erythroid progenitor cell; Regulation): BCL11A and SOX6 co-occupy the human beta-globin cluster along with GATA1, and cooperate in silencing gamma-globin transcription in adult human erythroid progenitors.
- GATA1 (Erythroid transcription factor) represses the expression of HBG2 by transcriptional regulation (indirect).
  Evidence (PMID 20395365; Homo sapiens, erythroid progenitor cell; Regulation): BCL11A and SOX6 co-occupy the human beta-globin cluster along with GATA1, and cooperate in silencing gamma-globin transcription in adult human erythroid progenitors.
- SOX6 (Transcription factor SOX-6) represses the expression of HBG2 by transcriptional regulation (indirect).
  Evidence (PMID 20395365; Homo sapiens, erythroid progenitor cell; Regulation): BCL11A and SOX6 co-occupy the human beta-globin cluster along with GATA1, and cooperate in silencing gamma-globin transcription in adult human erythroid progenitors.